Pathway figure: MiRNAs in cardiomyocyte apoptosis pathway
Paper: Overview of MicroRNAs in Cardiac Hypertrophy, Fibrosis, and Apoptosis. Juan Wang, et al. Int J Mol Sci. 2016 May;17(5):749. PMC4881570, F3
Possible Homo sapiens genes, matched automatically to the figure's text: TNF, JAK1, PTEN, PRKCE, MCU, STAT3, RHOA, ATF6, GSK3B, BCL2, UNK, ROCK1, CASP9, MTOR, SRF, CCND1, MYC, BNIP3, CASP3, HIF1A, APAF1

Caption: MiRNAs in cardiomyocyte apoptosis pathway. MiRNAs regulate cardiac apoptotic processes by targeting key molecules in mitochondria, endoplasmic reticulum, as well as, JAK-STAT3 and PI3K/AKT pathways. MiRNAs colored in blue indicate the anti-apoptosis functions, miRNAs colored in purple indicate pro-apoptosis functions. β1AR, adrenoceptor β 1; β2AR, adrenoceptor β 2; Giα2, G protein α i subunit; PKG, cGMP-dependent protein kinase; RhoA, Ras homolog family member A; STAT3, Signal transducer and activator of transcription 3; Rock1, Rho associated coiled-coil containing protein kinase 1; SRF, serum response factor; Ncx1, sodium/calcium exchanger 1; Nhe1, Na+/H+ exchanger 1; Prkcε, protein kinase C ε; Mcu, mitochondrial calcium uniporter; Bcl2, B-cell CLL/lymphoma 2; Bim, Bcl2 like 11; ILs, Interleukins; JAK1, Janus kinase 1; STAT3, signal transducer and activator of transcription 3; c-Fos, FBJ murine osteosarcoma viral oncogene homolog; TNF, tumor necrosis factor; TNFR1, tumor necrosis factor receptor 1; GFs, growth factors; RTK, receptor tyrosine kinases; PI3K, phosphatidylinositol 3 kinase; Pten, phosphatase and tensin homolog; AKT, Protein kinase B; Mlk3, mitogen-activated protein kinase 11; JNK, mitogen-activated protein kinase 8; c-Jun, transcription factor AP-1-like; Gsk3β, glycogen synthase kinase 3 β; CCND1, cyclin D1; MYC, myelocytomatosis oncogene; Foxo3a, Forkhead box O 3a; Sirt1, Sirtuin 1; FasL, Fas ligand; Bnip3, Bcl2/adenovirus E1B 19 kDa interacting protein 3; Casp9, caspase 9; Casp3, caspase 3; m-TOR, mechanistic target of rapamycin; Hif1α, hypoxia-inducible factor 1, α subunit; Phd3, Egl-9 family hypoxia-inducible factor 3; p53, Tumor protein p53; Puma, Bcl2 binding component 3; Apaf1, Apoptotic peptidase activating factor 1; PERK, eukaryotic translation initiation factor 2 α kinase 3; Atf6, activating transcription factor 6; Nrf2, nuclear factor, erythroid 2 like 2; ERSE, ER stress response element; ER, endoplasmic reticulum. Dash line arrows indicate the relocation of proteins; solid line arrows indicate signaling cascades.
